Biosynthetic pathways to GAs and ent-kaurenoids in  G
The P450–1 gene of Gibberella  fujikuroi encodes a multifunctional enzyme in  gibberellin biosynthesis. María Cecilia Rojas, et al. Proc Natl Acad Sci U S A. 2001 May 8;98(10):5838-5843. PMC33300, Figure 1

Biosynthetic pathways to GAs and ent-kaurenoids in G. fujikuroi, indicating the reactions we propose to be catalyzed by P450–1 (between dotted lines). Thick arrows depict proposed major pathway from ent-kaurenoic acid to GA14.

Candidate Homo sapiens genes, from OCR of the figure and alias matching: GNA11, GNA15, GNAI1, GNAQ, GNAT3, GNAI2, GNA14, ETFA, GNAZ, GNAT2, GNAI3, GAA, GNAS, GNAT1, GNAL, GNAO1
